Type: peptide

Targets:
- nicotinic acetylcholine receptor α3 subunit [CHRNA3] (antagonist, selective; human; α3β2)
- nicotinic acetylcholine receptor α5 subunit [CHRNA5] (antagonist, selective; human)

Ligand: α-conotoxin PnIA